Automatic matches of the figure's words to Homo sapiens gene names (unchecked): BACE1, MTOR, TNF, TLR2, HMGB1, NLRP3, ST2, IL33
Automatic matches of the figure's words to Mus musculus gene names (unchecked): Bace1, Mtor, Tnf, Tlr2, Hmgb1, Nlrp3

Caption: Mechanisms of action of celastrol in neurological diseases. Similar to triptolide, celastrol has therapeutic potential in neurological diseases, with related mechanisms of action including inhibition of neuroinflammation and promotion of neuroprotection. The NF-kB signaling pathway is also involved in the action of celastrol, and celastrol can also act directly on neurons, thereby exerting neuroprotective effects. Notably, although many studies have identified neurotrophic effects of triptolide, similar results have not been reported in studies related to celastrol.
Paper: The therapeutic potential of triptolide and celastrol in neurological diseases. Yueran Cui, et al. Front Pharmacol. 2022;13:1024955. PMC9626530, F3
Pathway figure: Therapeutic potential of triptolide and celastrol in neurological diseases
